The anthocyanin and PA biosynthetic pathways
Identification and Biochemical Characterization of Mutants in the Proanthocyanidin Pathway in Arabidopsis. Sharon Abrahams, et al. Plant Physiol. 2002 Oct;130(2):561-576. PMC166587, F1

The anthocyanin and PA biosynthetic pathways. Enzymatic steps altered in the transparent testa mutants referred to in the text are shown. There is no evidence that Arabidopsis produces tri-hydroxylated intermediates or end products in PA or anthocyanin biosynthesis, so this branch of the pathway is not shown. All steps analyzed so far, with the possible exception of flavonol synthase (FS), are encoded by a single gene in Arabidopsis. CHI, Chalcone isomerase; F3H, flavanone 3-hyroxylase; F3′H, flavanone 3′-hydroxylase; DFR, dihydroflavonol reductase; LDOX, leucoanthocyanidin dioxygenase.

Text mining of the figure suggests these Homo sapiens genes: LYST, PTPRF
